Possible Homo sapiens genes, matched automatically to the figure's text: SOST, PDK1, APC, LRP5, CTNNB1, GSK3B, TCF7L2
Possible Mus musculus genes, matched automatically to the figure's text: Sost, Pdk1, Apc, Lrp5, Ctnnb1, Myc, Tcf7l2

Caption: Role of Wnt signalling pathway in regulating energy metabolism. Wnt signalling promotes glycolysis by activating mTORC2 and therefore increases the expression of PFK1, a key enzyme in glycolysis. In addition, mTORC2 promotes PDK1 expression, thereby inhibiting pyruvate entry into mitochondria to participate in TCA cycle. Wnt signalling also promotes glutamine oxidation by stimulating mTORC1 and promoting the expression of glutaminase. When the content of β‐catenin changes, the catabolism of fatty acids is affected. Wnt pathway antagonists such as sclerotin inhibit the activation of Wnt signalling pathway, inhibit related metabolic processes and prevent the expression of downstream target genes related to bone remodelling. Dvl, Dishevelled; LRP5/6, low‐density lipoprotein receptor‐related protein 5/6; PDK1, pyruvate dehydrogenase kinase 1; PFK1, phosphofructokinase 1; SOST, sclerostin
Paper: The role of the Wnt signalling pathway in the energy metabolism of bone remodelling. Mengyuan Zhu, et al. Cell Prolif. 2022 Nov;55(11):e13309. PMC9628250, F3
Pathway figure: The Wnt signalling pathway in the energy metabolism of bone remodelling
